Gene map of the signaling pathways of the Toll-like receptor, activation of complement and interaction of cytokines (shown only partly) derived from the KEGG database
Transcriptome profiling of Staphylococci-infected cow mammary gland parenchyma. Ewa M Kosciuczuk, et al. BMC Vet Res. 2017;13:161. PMC5477815, F1

Gene map of the signaling pathways of the Toll-like receptor, activation of complement and interaction of cytokines (shown only partly) derived from the KEGG database. Genes showing significantly different expression in the CoPS-3/4 vs. H groups are marked with red asterisks. The figure shows the dependence of complement activation and cytokine pathways on the Toll-like receptor pathway (red arrows). Differentially expressed genes are located on the paths leading to the complement and cytokine pathways

Automatic matches of the figure's words to Mus musculus gene names (unchecked): ci, Ran, Ad, te
